CMP-3-deoxy-D-manno-octulosonate biosynthesis in Burkholderia ambifaria (strain MC40-6)

Class: Nucleotide-sugar biosynthesis

Sub-pathway: CMP-3-deoxy-D-manno-octulosonate from 3-deoxy-D-manno-octulosonate and CTP
Step 1 of 1: 3-deoxy-manno-octulosonate cytidylyltransferase 1, gene kdsB1 (BamMC406_2465), UniProt B1YVD9, EC 2.7.7.38
  3-deoxy-alpha-D-manno-oct-2-ulosonate + CTP = CMP-3-deoxy-beta-D-manno-octulosonate + diphosphate [RHEA:23448]
  Location: Cytoplasm
  Evidence for the pathway: by sequence model
Step 1 of 1: 3-deoxy-manno-octulosonate cytidylyltransferase 2, gene kdsB2 (BamMC406_5915), UniProt B1Z3N9, EC 2.7.7.38
  3-deoxy-alpha-D-manno-oct-2-ulosonate + CTP = CMP-3-deoxy-beta-D-manno-octulosonate + diphosphate [RHEA:23448]
  Location: Cytoplasm
  Evidence for the pathway: by sequence model
